EC 2.4.1.173: sterol 3beta-glucosyltransferase (BRENDA) (part 2 of 4)
Reaction: UDP-glucose + a sterol = UDP + a sterol 3-beta-D-glucoside

Substrates and products (continued):
- UDP-glucose + stigmasterol -> UDP + stigmasterol 3-beta-D-glucoside (product: 6% of the product); Gossypium hirsutum [Forsee 1974]
- UDP-glucose + tomatidine -> UDP + tomatidine 3-beta-glucoside (cloned enzyme glucosylates tomatidine); Dictyostelium discoideum, Komagataella pastoris, Saccharomyces cerevisiae, Avena sativa [Warnecke 1999]
- UDP-glucose + transandrosterone -> UDP + transandrosterone 3beta-D-glucoside; Arabidopsis thaliana, Withania somnifera [Sharma 2007]

Metals and ions:
- Mg2+, Mn2+, Ca2+, Co2+ do not show any effect; Withania somnifera [Madina 2007]
- no metal ion requirement; Asparagus setaceus, Pisum sativum [Paczkowski 1990, Fang 1976]
- Ca2+; Physarum polycephalum [Wojciechowski 1979]
- Ca2+ (maximal stimulation at 13 mM); Pisum sativum [Fang 1976]
- Ca2+ (not stimulated between 0.001 mM to 10 mM); Sinapis alba [Wojciechowski 1979]
- Ca2+ (slightly inhibition above 0.1 mM); Physarum polycephalum [Wojciechowski 1977]
- Ca2+ (stimulated at 2-25 mM to a greater extent than Mg 2+); Pisum sativum [Staver 1978]
- Cu2+ (inhibitory effect at 1 mM); Asparagus setaceus [Paczkowski 1990]
- Hg2+; Physarum polycephalum [Wojciechowski 1979]
- Hg2+ (50% inhibition at 0.07 mM); Physarum polycephalum [Wojciechowski 1977]
- Hg2+ (50% of inhibition at 0.4 mM); Sinapis alba [Wojciechowski 1979]
- Hg2+ (inhibitory effect at 1 mM); Asparagus setaceus [Paczkowski 1990]
- Mg2+; Physarum polycephalum [Wojciechowski 1979]
- Mg2+ (activates up to twofold); Gossypium hirsutum [Li 2014]
- Mg2+ (not stimulated between 0.001 mM to 10 mM); Sinapis alba [Wojciechowski 1979]
- Mg2+ (not stimulated by 1 mM); Asparagus setaceus [Paczkowski 1990]
- Mg2+ (slightly inhibition above 0.1 mM); Physarum polycephalum [Wojciechowski 1977]
- Mg2+ (stimulated at 2-25 mM); Pisum sativum [Staver 1978]
- Mn2+ (inhibited by); Digitalis purpurea [Yoshikawa 1979]
- Mn2+ (no effect at 1 mM); Asparagus setaceus [Paczkowski 1990]
- Mn2+ (required); Komagataella pastoris, Saccharomyces cerevisiae, Meyerozyma guilliermondii, Ogataea angusta, Kluyveromyces lactis, Debaryomyces hansenii [Malik 2013]
- Zn2+; Physarum polycephalum [Wojciechowski 1979]
- Zn2+ (50% inhibition at 0.05 mM); Physarum polycephalum [Wojciechowski 1977]
- Zn2+ (50% of inhibition at 0.006 mM); Sinapis alba [Wojciechowski 1979]
- Zn2+ (inhibited by); Digitalis purpurea [Yoshikawa 1979]
- Zn2+ (inhibitory effect at 1 mM); Asparagus setaceus [Paczkowski 1990]

Activators (+):
- stimulated by acylglycerols containing unsaturated fatty acid residues; Solanum melongena [Potocka 2008]
- 2-mercaptoethanol; Solanum melongena [Potocka 2008]
- 2-mercaptoethanol (10% stimulation at 1 mM); Physarum polycephalum [Wojciechowski 1977]
- 2-mercaptoethanol (activated by); Digitalis purpurea [Yoshikawa 1979]
- 2-mercaptoethanol (activates the isozyme); Gossypium hirsutum [Li 2014]
- 2-mercaptoethanol (slightly stimulation); Asparagus setaceus [Paczkowski 1990]
- ATP (15% stimulation at 0.01 mM); Physarum polycephalum [Wojciechowski 1977]
- ATP (slightly stimulation at low concentration); Pisum sativum [Fang 1976]
- DIECA (activated by); Digitalis purpurea [Yoshikawa 1979]
- dithiothreitol (25% stimulation at 1 mM); Physarum polycephalum [Wojciechowski 1977]
- EDTA (15% stimulation at 0.1 mM); Physarum polycephalum [Wojciechowski 1977]
- EDTA (70% of inhibition at 13 mM); Pisum sativum [Staver 1978]
- EDTA (activated by); Digitalis purpurea [Yoshikawa 1979]
- EGTA (50% of inhibition at 13 mM); Pisum sativum [Staver 1978]
- Emulphogen BC-720 (stimulation al low concentrations); Zea mays [Bouvier-Nave 1984]
- ethanol (increase of activity at 7-20%); Pseudohyphozyma bogoriensis [Esders 1972]
- KOH (treatment with KOH pH 10.4 increase activity about 65%, hydroxyl ions can be used in place of detergents to reveal latent enzymatic sites); Zea mays [Quantin-Martenot 1983]
- lecithin (20-25% stimulation); Physarum polycephalum [Wojciechowski 1977]
- lecithin (stimulation by cotton and soybean lecithin but not with egg lecithin, appears to increase Vmax with sitosterol and Km of UDP-glucose); Gossypium hirsutum [Forsee 1974]
- p-chloromercuribenzoate (potent inhibitory effect indicating that free SH groups are essential for activity); Asparagus setaceus [Paczkowski 1990]
- phosphatidylcholine (33% increase of activity); Pisum sativum [Fang 1976]
- phosphatidylcholine (increases Vmax); Zea mays [Ullmann 1987]
- phosphatidylethanolamine (increases 125% of activity); Pisum sativum [Fang 1976]
- phosphatidylglycerol (increases Vmax); Zea mays [Ullmann 1987]
- phosphatidylserine (33% increase of activity); Pisum sativum [Fang 1976]
- phospholipase (phospholipase A2, slight inhibition of latent activity but stimulates the patent activity, it can be used in place of detergents to reveal latent enzymatic sites); Zea mays [Quantin-Martenot 1983]
- phospholipase (treatment with phospholipases A, C and D lowers activity 21-29%, the effect of phospholipase A is completely reverse by phosphatidylethanolamine but not by phosphatidylcholine or phosphatidylserine, after phospholipase C or D treatment each phospholipid brings about a partial recovery of activity but phosphatidylethanolamine is superior); Pisum sativum [Fang 1976]
- Phospholipids (not stimulatory); Sinapis alba [Kalinowska 1986a]
- Phospholipids (phosphatidylcholine + phosphatidylglycerol or phosphatidylcholine + phosphatidic acid increase Vmax and Km with respect to phosphatidylcholine alone); Zea mays [Ury 1989]
- Phospholipids (phosphatidylcholine or phosphatidylglycerol increase Vmax); Zea mays [Ullmann 1987]
- Phospholipids (stimulated by negatively charged phospholipids); Zea mays [Ullmann 1987, Ury 1989]
- Phospholipids (stimulation of activity by solubilization of enzyme still membrane-bound); Zea mays [Bouvier-Nave 1984]
- Phospholipids (the highest Vmax and Km is observed for the ratios 3:1 of phosphatidylcholine + phosphatidylglycerol and 3:1 phosphatidylcholine + phosphatidic acid); Zea mays [Ury 1989]
- Triton (activates isozyme GhSGT2); Gossypium hirsutum [Li 2014]
- Triton N-101 (stimulation al low concentrations); Zea mays [Bouvier-Nave 1984]
- Triton X-100 (130fold at 0.1%); Solanum melongena [Potocka 2008]
- Triton X-100 (activity stimulated at 0.1-0.5%); Asparagus setaceus [Paczkowski 1990]
- Triton X-100 (activity stimulated at 0.3%); Avena sativa [Kalinowska 1987]
- Triton X-100 (activity stimulated by 0.1-0.5% with highest stimulation at 0.25%); Avena sativa [Kalinowska 1986b]
- Triton X-100 (activity stimulated by 0.1-1% with 6.5fold stimulation at 0.1%, highest activity stimulation with respect to others non-ionic detergents); Sinapis alba [Kalinowska 1986a]
- Triton X-100 (stimulation at low concentrations, at intermediate concentration 0.4-0.8% this stimulation is abolished, it appears to solubilize enzyme still membrane-bound); Zea mays [Bouvier-Nave 1984]
- Triton X-100 (stimulation of plasma membrane vesicles at 0.1-0.2% but not of endoplasmic reticulum vesicles); Zea mays [Quantin-Martenot 1983]
- Triton X-100 (up to 0.03% Triton X-100 in the assay mixture, the catalytic activity is enhanced); Withania somnifera [Madina 2007]
- Triton X-114 (stimulation al low concentrations); Zea mays [Bouvier-Nave 1984]
- Tween-20 (2fold activity stimulation at 0.1%); Sinapis alba [Kalinowska 1986a]
- Tween-40 (70% activity stimulation at 0.05%); Sinapis alba [Kalinowska 1986a]
- Tween-60 (35% activity stimulation at 0.1%); Sinapis alba [Kalinowska 1986a]

Inhibitors (-):
- inhibited at high ionic strength, 50% inhibition at 0.52 M NaF or 0.29 M NaCl; inhibited by dicarboxylic amino acids-modifying reagent Woodwards Reagent K protected against inactivation upon pre-incubation with UDP-glucose but not with stigmast-5-en-3beta-ol; no effect with Mg2+, Ca2+, Mn2+, Tween20, Tween 40, Tween 60, Tween 80, Tyloxapol, sodium deoxycholate, EDTA, EGTA, and reagents modifying serine, arginine and tyrosine side chains; Solanum melongena [Potocka 2008]
- not affected by tuber slicing or ethephon; Solanum tuberosum [Bergenstraahle 1993]
- not inhibited by ADP, GDP or inorganic phosphorus; Pisum sativum [Staver 1978]
- 2-Hydroxy-5-nitrobenzyl bromide; Solanum melongena [Potocka 2008]
- 2-mercaptoethanol (slight inhibition of the isozyme); Gossypium hirsutum [Li 2014]
- 4,4'-diisothiocyanatostilbene-2,2'-disulfonic acid; Solanum melongena [Potocka 2008]
- 4-acetamido-4'-isothiocyanatostilbene-2,2'-disulfonic acid; Solanum melongena [Potocka 2008]
- 4-thio-UDP (50% of inhibition at 160 uM); Avena sativa [Warnecke 1994]
- 5-Hg UDP; Zea mays [Ullmann 1993]
- ATP (inhibition at 1-3 mM but slightly stimulation at low concentration); Pisum sativum [Fang 1976]
- cetyltrimethylammonium bromide (strong inhibition); Pisum sativum [Staver 1978]
- cholesteryl glucoside; Solanum melongena [Potocka 2008]
- Co2+; Solanum melongena [Potocka 2008]
- Co2+ (strongly inhibits the sterol glucosyltransferase activity, IC50 (mM): 1.3); Withania somnifera [Madina 2007]
- coprostanol (not inhibitory); Sinapis alba [Wojciechowski 1979]
- coprostanol (potent inhibitor); Physarum polycephalum [Wojciechowski 1979]
- Cu2+; Saccharomyces cerevisiae [Chaturvedi 2012]
- diacylglycerol (with saturated fatty acids); Solanum melongena [Potocka 2008]
- diethyldicarbonate (protected against inactivation upon pre-incubation with stigmast-5-en-3beta-ol or UDP-glucose); Solanum melongena [Potocka 2008]
- epicholestanol (not inhibitory); Sinapis alba [Wojciechowski 1979]
- epicholestanol (potent inhibitor); Physarum polycephalum [Wojciechowski 1979]
- GDP-glucose (20% of inhibition at high concentration); Pisum sativum [Staver 1978]
- GTP (the inhibitory effect of GTP is less prominent as compared to UDP); Withania somnifera [Madina 2007]
- Hg2+ (strongly inhibits the sterol glucosyltransferase activity, IC50 (mM): 0.5); Withania somnifera [Madina 2007]
- iodoacetamide (strong and irreversible inhibition by thiol directed reagents like 4-chloromercuribenzoate, N-methylmaleimide and iodoacetamide suggest the requirement of free-SH groups for the catalytic activity); Withania somnifera [Madina 2007]
- maleate buffer (strong inhibition at 50 mM); Gossypium hirsutum [Forsee 1974]
- Mersalyl (50% of inhibition at 40 uM); Zea mays [Ullmann 1993]
- Mn2+; Saccharomyces cerevisiae [Chaturvedi 2012]
- monoacylglycerol (with saturated fatty acids); Solanum melongena [Potocka 2008]
- N-ethylmaleimide (protected against inactivation upon pre-incubation with stigmast-5-en-3beta-ol or UDP-glucose); Solanum melongena [Potocka 2008]
- N-ethylmaleimide (strong and irreversible inhibition by thiol directed reagents like 4-chloromercuribenzoate, N-methylmaleimide and iodoacetamide suggest the requirement of free-SH groups for the catalytic activity); Withania somnifera [Madina 2007]
- n-octyl thioglucoside (irreversible inhibited, 50% of activity at 4.8 mM); Solanum melongena [Potocka 2008]
- NH4+ (inhibited by); Digitalis purpurea [Yoshikawa 1979]
- Ni2+ (strongly inhibits the sterol glucosyltransferase activity, IC50 (mM): 1.2); Withania somnifera [Madina 2007]
- p-chloromercuribenzenesulfonic acid; Solanum melongena [Potocka 2008]
- p-chloromercuribenzoate (50% inhibition at 0.60 mM); Physarum polycephalum [Wojciechowski 1977]
- p-chloromercuribenzoate (potent inhibitory effect at 0.1 mM indicating that free SH groups are essential for activity); Asparagus setaceus [Paczkowski 1990]
- p-chloromercuribenzoate (strong and irreversible inhibition by thiol directed reagents like 4-chloromercuribenzoate, N-methylmaleimide and iodoacetamide suggest the requirement of free-SH groups for the catalytic activity); Withania somnifera [Madina 2007]
- p-mercuribenzenesulfonate (50% of irreversible inhibition at 0.5 mM, UDP and UDPG-glucose protect from inhibition of 10 mM); Zea mays [Ullmann 1993]
- Phenylglyoxal (92% of inhibition at 10 mM); Zea mays [Ullmann 1993]
- phosphate buffer (strong inhibition at 50 mM); Gossypium hirsutum [Forsee 1974]
- pyridoxal 5'-phosphate; Solanum melongena [Potocka 2008]
- sodium deoxycholate; Sinapis alba [Wojciechowski 1979]
- sodium deoxycholate (strong inhibition at 0.1-1%); Sinapis alba [Kalinowska 1986a]
- sodium deoxycholate (strong inhibition at 0.2-0.8%); Pisum sativum [Staver 1978]
- sodium taurocholate; Sinapis alba [Wojciechowski 1979]
- sodium taurocholate (strong inhibition at 0.1-1%); Sinapis alba [Kalinowska 1986a]
- triacylglycerol (with saturated fatty acids); Solanum melongena [Potocka 2008]
- Triton (strong inhibition of isozyme GhSGT1); Gossypium hirsutum [Li 2014]
- Triton X-100 (at higher levels (0.3%), Triton X-100 inactivats the enzyme, giving 10% of the original activity after 30 min pre-incubation); Withania somnifera [Madina 2007]
- Triton X-100 (moderate inhibition but strong inhibition at low concentrations); Pisum sativum [Staver 1978]
- Triton X-100 (strong inhibition at concentrations below 0.05%); Physarum polycephalum [Wojciechowski 1977]
- Tween 20 (strong inhibition at concentrations below 0.05%); Physarum polycephalum [Wojciechowski 1977]
- Tween 60 (strong inhibition at concentrations below 0.05%); Physarum polycephalum [Wojciechowski 1977]
- UDP; Solanum melongena [Potocka 2008]
- UDP (50% inhibition at 0.06 mM); Physarum polycephalum [Wojciechowski 1977]
- UDP (50% of inhibition at 70 uM); Avena sativa [Warnecke 1994]
- UDP (60% of inhibition); Pisum sativum [Staver 1978]
- UDP (the inhibitory effect of UTP and GTP is less prominent as compared to UDP); Withania somnifera [Madina 2007]
- UDP (total inhibition at 1 mM); Asparagus setaceus [Paczkowski 1990]
- UDP-2',3'-dialdehyde (inhibits irreversibly the enzyme); Zea mays [Ullmann 1993]
- UDP-mannose (50% of inhibition at 40 uM); Avena sativa [Warnecke 1994]
- UMP (20% of inhibition); Pisum sativum [Staver 1978]
- UMP (inhibition at 1 mM); Asparagus setaceus [Paczkowski 1990]
- UTP; Solanum melongena [Potocka 2008]
- UTP (50% inhibition at 0.70 mM); Physarum polycephalum [Wojciechowski 1977]
- UTP (the inhibitory effect of UTP is less prominent as compared to UDP); Withania somnifera [Madina 2007]
- UTP (total inhibition at 1 mM); Asparagus setaceus [Paczkowski 1990]
- Zn2+; Solanum melongena, Gossypium hirsutum [Potocka 2008, Li 2014]
- Zn2+ (strongly inhibits the sterol glucosyltransferase activity, IC50 (mM): 0.04); Withania somnifera [Madina 2007]

Ki:
- 0.02 mM for 5-Hg UDP (reversible inhibitor); Zea mays [Ullmann 1993]
- 0.047 mM for UDP; Avena sativa [Warnecke 1994]

IC50:
- 0.035 mM for UTP (pH 7.3, 30°C); Solanum melongena [Potocka 2008]
- 0.04 mM for Zn2+ (strongly inhibits the sterol glucosyltransferase activity, IC50 (mM): 0.04); Withania somnifera [Madina 2007]
- 0.065 mM for UDP (pH 7.3, 30°C); Solanum melongena [Potocka 2008]
- 0.09 mM for Zn2+ (pH 7.3, 30°C); Solanum melongena [Potocka 2008]
- 0.5 mM for Hg2+ (strongly inhibits the sterol glucosyltransferase activity, IC50 (mM): 0.5); Withania somnifera [Madina 2007]
- 0.53 mM for Co2+ (pH 7.3, 30°C); Solanum melongena [Potocka 2008]
- 1.2 mM for Ni2+ (strongly inhibits the sterol glucosyltransferase activity, IC50 (mM): 1.2); Withania somnifera [Madina 2007]
- 1.3 mM for Co2+ (strongly inhibits the sterol glucosyltransferase activity, IC50 (mM): 1.3); Withania somnifera [Madina 2007]

KM:
- 0.00143 mM for stigmast-5-en-3beta-ol (pH 7,3, 30°C); Solanum melongena [Potocka 2008]
- 0.002 mM for diosgenin (for the cytosolic enzyme); Withania somnifera [Madina 2007]
- 0.003 mM for solasodine; Arabidopsis thaliana [Sharma 2007]
- 0.004 mM for ergosterol (activity is assayed radiometrically using UDP-[U-14C] glucose, at pH 8.0 and 37°C); Withania somnifera [Sharma 2007]
- 0.0045 mM for brassicasterol (activity is assayed radiometrically using UDP-[U-14C] glucose, at pH 8.0 and 37°C); Withania somnifera [Sharma 2007]
- 0.0048 mM for poriferasterol; Physarum polycephalum [Murakami-Murofushi 1989]
- 0.005 mM for beta-sitosterol (for the cytosolic enzyme); Withania somnifera [Madina 2007]
- 0.005 mM for pregnenolone (for the cytosolic enzyme); Withania somnifera [Madina 2007]
- 0.005 mM for sitosterol; Sinapis alba [Wojciechowski 1979]
- 0.0056 mM for sitosterol; Physarum polycephalum [Wojciechowski 1977]
- 0.006 mM for 3-beta-hydroxy-pregna-5,16-dien-20-one (for the cytosolic enzyme); Withania somnifera [Madina 2007]
- 0.006 mM for pregnenolone (activity is assayed radiometrically using UDP-[U-14C] glucose, at pH 8.0 and 37°C); Withania somnifera [Sharma 2007]
- 0.007 mM for 3beta-hydroxy-pregna-5,16-dien-20-one; Arabidopsis thaliana [Sharma 2007]
- 0.007 mM for solasodine (activity is assayed radiometrically using UDP-[U-14C] glucose, at pH 8.0 and 37°C); Withania somnifera [Sharma 2007]
- 0.008 mM for pregnenolone; Arabidopsis thaliana [Sharma 2007]
- 0.008 mM for UDP-glucose (activity is assayed radiometrically using UDP-[U-14C] glucose, at pH 8.0 and 37°C); Withania somnifera [Sharma 2007]
- 0.01 mM for 3beta-hydroxy-16,17alpha-epoxypregnenolone (activity is assayed radiometrically using UDP-[U-14C] glucose, at pH 8.0 and 37°C); Withania somnifera [Sharma 2007]
- 0.01 mM for 3beta-hydroxy-pregna-5,16-dien-one (activity is assayed radiometrically using UDP-[U-14C] glucose, at pH 8.0 and 37°C); Withania somnifera [Sharma 2007]
- 0.014 mM for UDP-glucose (for the cytosolic enzyme); Withania somnifera [Madina 2007]
- 0.01429 mM for UDP-glucose (pH 7.3, 30°C); Solanum melongena [Potocka 2008]
- 0.017 mM for 3beta-hydroxy-16,17-alpha-epoxypregnenolene; Arabidopsis thaliana [Sharma 2007]
- 0.023 mM for UDP-glucose (lecithin causes a 2fold increase in Km); Gossypium hirsutum [Forsee 1974]
- 0.024 mM for 24-methylene cholesterol (for the cytosolic enzyme); Withania somnifera [Madina 2007]
- 0.025 mM for transandrosterone (activity is assayed radiometrically using UDP-[U-14C] glucose, at pH 8.0 and 37°C); Withania somnifera [Sharma 2007]
- 0.025 mM for UDP-glucose; Zea mays, Arabidopsis thaliana [Ullmann 1984, Sharma 2007]
- 0.027 mM for stigmasterol (activity is assayed radiometrically using UDP-[U-14C] glucose, at pH 8.0 and 37°C); Withania somnifera [Sharma 2007]
- 0.03 mM for brassicasterol; Arabidopsis thaliana [Sharma 2007]
- 0.035 mM for ergosterol; Arabidopsis thaliana [Sharma 2007]
- 0.04 mM for beta-sitosterol (activity is assayed radiometrically using UDP-[U-14C] glucose, at pH 8.0 and 37°C); Withania somnifera [Sharma 2007]
- 0.04 mM for dehydroepiandrosterone (activity is assayed radiometrically using UDP-[U-14C] glucose, at pH 8.0 and 37°C); Withania somnifera [Sharma 2007]
- 0.04 mM for UDP-glucose; Zea mays [Ullmann 1993]
- 0.04 mM for UDP-glucose (slightly lowered by phosphatidylcholine and phosphatidylglycerol); Zea mays [Ullmann 1987]
- 0.043 mM for dehydroepiandrosterone; Arabidopsis thaliana [Sharma 2007]
- 0.043 mM for stigmasterol; Arabidopsis thaliana [Sharma 2007]
- 0.056 mM for cholesterol; Arabidopsis thaliana [Sharma 2007]
- 0.059 mM for beta-sitosterol; Arabidopsis thaliana [Sharma 2007]
- 0.059 mM for transandrosterone; Arabidopsis thaliana [Sharma 2007]
- 0.063 mM for 5alpha-Cholestan-3beta-ol; Arabidopsis thaliana [Sharma 2007]
- 0.0659 mM for cholesterol (pH 7.8, 30°C); Kluyveromyces lactis [Malik 2013]
- 0.0672 mM for cholesterol (pH 7.8, 30°C); Ogataea angusta [Malik 2013]
- 0.08 mM for UDP-glucose; Sinapis alba [Wojciechowski 1979]
- 0.119 mM for dehydroepiandrosterone (for the cytosolic enzyme); Withania somnifera [Madina 2007]
- 0.12 mM for UDP-glucose; Physarum polycephalum [Murakami-Murofushi 1989]
- 0.125 mM for stigmasterol (for the cytosolic enzyme); Withania somnifera [Madina 2007]
- 0.18 mM for UDP-glucose; Physarum polycephalum [Wojciechowski 1977]
- 0.2 mM for sitosterol; Zea mays [Ullmann 1993]
- 0.2 mM for sitosterol (strongly lowered by phosphatidylcholine and phosphatidylglycerol); Zea mays [Ullmann 1987]
- 0.24-0.54 mM for sitosterol; Avena sativa [Warnecke 1994]
- 0.34 mM for UDP-glucose; Avena sativa [Warnecke 1994]
- 0.8379 mM for testosterone (pH 7.8, 30°C); Ogataea angusta [Malik 2013]

kcat:
- 0.0023 s-1 for diosgenin (for the cytosolic enzyme); Withania somnifera [Madina 2007]
- 0.0037 s-1 for beta-sitosterol (for the cytosolic enzyme); Withania somnifera [Madina 2007]
- 0.0047 s-1 for pregnenolone (for the cytosolic enzyme); Withania somnifera [Madina 2007]
- 0.0072 s-1 for dehydroepiandrosterone (for the cytosolic enzyme); Withania somnifera [Madina 2007]
- 0.0087 s-1 for UDP-glucose (for the cytosolic enzyme); Withania somnifera [Madina 2007]
- 0.0088 s-1 for stigmasterol (for the cytosolic enzyme); Withania somnifera [Madina 2007]
- 0.0093 s-1 for 3-beta-hydroxy-pregna-5,16-dien-20-one (for the cytosolic enzyme); Withania somnifera [Madina 2007]
- 0.38 s-1 for 24-methylene cholesterol (for the cytosolic enzyme); Withania somnifera [Madina 2007]
- 351.9 s-1 for testosterone (pH 7.8, 30°C); Ogataea angusta [Malik 2013]
- 475 s-1 for cholesterol (pH 7.8, 30°C); Kluyveromyces lactis [Malik 2013]
- 650.6 s-1 for cholesterol (pH 7.8, 30°C); Ogataea angusta [Malik 2013]

kcat/KM:
- 0.00042 mM-1 s-1 for testosterone (pH 7.8, 30°C); Ogataea angusta [Malik 2013]
- 0.00721 mM-1 s-1 for cholesterol (pH 7.8, 30°C); Kluyveromyces lactis [Malik 2013]
- 0.0097 mM-1 s-1 for cholesterol (pH 7.8, 30°C); Ogataea angusta [Malik 2013]

Specific activity:
- the activity obtained with dehydroepiandrosterone is 100%. 3-beta-hydroxy-pregna-5,16-dien-one, transandrosterone, 3-beta-hydroxy-16, 17-alpha-epoxy-pregnenolone, pregnenolone, stigmasterol, beta-sitosterol, ergosterol, brassicasterol and solasodine give activities with the enzyme SGTL1. 5-alpha-cholestan-3-beta-ol and cholesterol show no activity with the enzyme. Activity is assayed radiometrically using UDP-[U-14C] glucose, at pH 8.0 and 37°C; Withania somnifera [Sharma 2007]
- the cytosolic enzyme shows 100% activity with 24-methylene chloseterol as substrate. Using Dehydroepiandrosterone, Stigmasterol, Brassicasterol, beta-sitosterol or Deacetyl-16-DPA the activtity is 75% - 44%. Using Diosgenin, Solasdine or Pregnenolene the activity is 31,5% - 14.1%. Using Cholesterol, 20S,22R-1alpha, 3beta-dihydroxy-witha-5,24-dienolide, Hecogenin, Tigogenin, Quercetin or Daidzein the activity is 8.9% - 2.1%. There is no activity, when using Euphol, Ursolic acid, Testosterone, Estradiol or Single glucose withanolide as substrate. Sterol glucosyltransferase activity is monitored radiometricaly using UDP-[U-14C] glucose as the radioactive substrate in the radioactive substrate; Withania somnifera [Madina 2007]
- the membrane bound enzyme shows 100% activity with 24-methylene chloseterol as substrate. Using Deacetyl-16-DPA, beta-sitosterol, Brassicasterol, Dehydroepiandrosterone, Pregnenolene, Stigmasterol or Cholesterol the activtity is 577% - 124%. The enzyme shows 2% activity with Diosgenin as substrate. It does not show any activity with Solasodine 16,17alpha-epoxy prednenolene, Hecogenin, 20S,22R-1alpha, 3beta-dihydroxy-witha-5,24-dienolide, Tigogenin, Quercetin, Daidzein, Euphol, Ursolic acid, Testosterone, Estradiol or Single glucose withanolide.; Withania somnifera [Madina 2007]

Function:
- a long hydrophobic cavity, 9.2 A in width and 17.6 A in length located at the N-terminal domain of UGT51, is suitable for the accommodation of sterol acceptor substrates. A short, conserved sequence of S847-M851 is identified at the bottom of the hydrophobic cavity, which might be the steroid binding site and play an important role for the UGT51 catalytic specificity towards sterols. Molecular docking simulations revealing the sugar acceptor specificity, overview. The N- and C-terminal domains predominantly dictate acceptor and donor specificities, respectively. The donor substrate binds in a deep inter-domain pocket and a hydrophobic crevice on the surface of the N-terminal domain, which is proposed to be the binding site of the aglycone substrate; Saccharomyces cerevisiae [Chen 2018]
- alteration of the membrane physical state caused by heat stress may be linked to activate sterol glucosyltransferase to form cholesteryl glucoside; Homo sapiens [Akiyama 2011]
- sterol glucosides patterns of wild-type and mutant roots, overview. The ugt80B1 mutant shows a significant reduction in stigmasteryl glucosides only; Arabidopsis thaliana [Pook 2017]
- evolution (UGT80 proteins belong to a third family that is hypothesized to be involved in sterol glucoside synthesis, phylogenetic tree of UGT80- and UGT713-related proteins, overview); Arabidopsis thaliana [Stucky 2015]
- evolution (enzyme UGT51 is a member of the GT1 family, GT-B fold group, comprising two Rossman-like domains); Saccharomyces cerevisiae [Chen 2018]
- evolution (phylogenetic tree of UGT80- and UGT713-related proteins, overview); Arabidopsis thaliana [Stucky 2015]
- evolution (the enzyme belongs to the UDP-glucose sterol glycosyltransferases family of developmental and stress regulated genes that encode cytosolic and membrane-associated forms of the enzyme. Identification and functional characterization of the four members, SlSGT1-4, of the tomato cv. Micro-Tom); Solanum lycopersicum [Ramirez-Estrada 2017]
- evolution (the enzyme is a member of SGT gene family); Saccharomyces cerevisiae [Chaturvedi 2012]
- evolution (the genome of Arabidopsis thaliana contains two genes coding for UDP-Glc:sterol-glucosyltransferases, UGT80A2 and UGT80B1, and studies of mutant lines indicate that they are only partially redundant); Arabidopsis thaliana [Pook 2017]
- malfunction (analysis of the function of SGTs by silencing SGTL1, SGTL2 and SGTL4 in Withania somnifera. Downregulation of SGTs by artificial miRNAs leads to the enhanced accumulation of withanolide A, withaferin A, sitosterol, stigmasterol and decreased content of withanoside V in virus induced gene silencing (VIGS) lines. This is further correlated with increased expression of WsHMGR, WsDXR, WsFPPS, WsCYP710A1, WsSTE1 and WsDWF5 genes, involved in withanolide biosynthesis. These variations of withanolide concentrations in silenced lines result in pathogen susceptibility as compared to control plants. The infection of Alternaria alternata causes increased salicylic acid, callose deposition, superoxide dismutase and H2O2 in aMIR-VIGS lines. The expression of biotic stress related genes, namely, WsPR1, WsDFS, WsSPI and WsPR10 is also enhanced in aMIR-VIGS lines in time dependent manner. Salicylic acid level increases the expression of defence related genes in silenced lines. A positive feedback regulation of withanolide biosynthesis occurs by silencing of SGTLs which results in reduced biotic tolerance); Withania somnifera [Singh 2016]
- malfunction (inactivation of UDP-glucose sterol glucosyltransferases enhances Arabidopsis thaliana resistance to Botrytis cinerea infection, which correlates with increased levels of jasmonic acid (JA) and upregulation of two marker genes (PDF1.2 and PR4) of the ERF branch of the JA signaling pathway. Analysis of the response to necrotrophic fungus Botrytis cinerea in an Arabidopsis thaliana mutant that is severely impaired in steryl glycosides biosynthesis due to the inactivation of the two sterol glucosyltransferases, UGT80A2 and UGT80B1. The mutant also accumulates higher levels of camalexin, the major Arabidopsis thaliana phytoalexin, than wild-type plants. Camalexin accumulation correlates with enhanced transcript levels of several cytochrome P450 camalexin biosynthetic genes, as well as of their transcriptional regulators WRKY33, ANAC042, and MYB51, suggesting that the Botrytis-induced accumulation of camalexin is coordinately regulated at the transcriptional level. After fungus infection, the expression of genes involved in the indole glucosinolate biosynthesis is also upregulated at a higher degree in the ugt80A2;B1 mutant than in wild-type plants); Arabidopsis thaliana [Castillo 2019]
- malfunction (the atg26 mutant is defective in Appressorium-mediated host invasion); Colletotrichum orbiculare [Asakura 2009]
- malfunction (the plasma membrane cell fate regulator, SCRAMBLED (SCM), is mislocalized in ugt80B1 mutants, underscoring the aberrant root epidermal cell patterning. GFP-tagged SCM is localized to the cytoplasm in a non cell type dependent manner instead of the hair (H) cell plasma membrane in these mutants. Abnormal root hair cell patterning in ugt80B1 mutants is likely the direct result of expression of GL2 in H cell files in this mutant. The aberrant expression of GL2 is caused by the mislocalization of SCM away from the cell periphery, reducing the capacity of the receptor to mediate positional information to the cell. Reductions in specific sterol glucosides might be responsible for the disruption of cell fate regulators in these ugt80B1 mutants. The mislocalization of SCM to the cytoplasm can point to a role for sterol glucosides in vesicular trafficking or plasma membrane protein targeting. Deficiencies in specific sterol glucosides are sufficient to disrupt normal cell function and point to a possible role for sterol glucosides in cargo transport and/or protein targeting to the plasma membrane. Aberrant subcellular localization of SCM:GFP in ugt80B1 epidermal cells from the elongation zone of the root); Arabidopsis thaliana [Pook 2017]
- malfunction (ugt80B1 mutants displaya a significant reduction only in campesteryl, brassicasteryl, and cholesteryl glucosides, but not sitosteryl or stigmasteryl glucosides); Arabidopsis thaliana [Stucky 2015]
- metabolism (UGT51 is not involved in autophagy-related pathways in Saccharomyces cerevisiae); Saccharomyces cerevisiae [Chen 2018]

References:
[Kalinowska 1986a] Kalinowska, M.; Wojciechowski, Z.A. Modulation of activities of steryl glucoside hydrolase and UDPG:sterol glucosyltransferase from Sinapis alba by detergents and lipids (1986), Phytochemistry, 25, 45-49.
[Kalinowska 1986b] Kalinowska, M.; Wojciechowski, Z.A. Enzymatic synthesis of nuatigenin 3-beta-D-glucoside in oat (Avena sativa) leaves (1986), Phytochemistry, 25, 2525-2529.
[Kalinowska 1987] Kalinowska, M.; Wojciechowski, Z.A. Subcellular localization of UDPG:nuatigenin glucosyltransferase in oat leaves (1987), Phytochemistry, 26, 353-357.
[Wojciechowski 1977] Wojciechowski, J.; Zimowski, J.; Tyski, S. Enzymatic synthesis of steryl 3-beta-D-monoglucosides in the slime mold Physarum polycephalum (1977), Phytochemistry, 16, 911-914.
[Murakami-Murofushi 1989] Murakami-Murofushi, K.; Ohta, J. Expression of UDP-glucose: poriferasterol glucosyltransferase in the process of differentiation of a true slime mold, Physarum polycephalum (1989), Biochim. Biophys. Acta, 992, 412-415.
[Ullmann 1987] Ullmann, P.; Bouvier-Nave, P.; Benveniste, P. Regulation by phospholipids and kinetic studies of plant membrane-bound UDP-glucose sterol beta-D-glucosyl transferase (1987), Plant Physiol., 85, 51-55.
[Esders 1972] Esders, T.W.; Light, R.J. Occurrence of a uridine diphosphate glucose: sterol glucosyltransferase in Candida bogoriensis (1972), J. Biol. Chem., 247, 7494-7497.
[Yoshikawa 1979] Yoshikawa, T.; Furuya, T. Purification and properties of sterol:UDPG glucosyltransferase in cell culture of Digitalis purpurea (1979), Phytochemistry, 18, 239-241.
[Wojciechowski 1979] Wojciechowski, Z.A.; Zimowski, J.; Zimowski, J.G.; Lyznik, A. Specificity of sterol-glucosylating enzymes from Sinapis alba and Physarum polycephalum (1979), Biochim. Biophys. Acta, 570, 363-370.
[Ury 1989] Ury, A.; Benveniste, P.; Bouvier-Nave, P. Phospholipid dependence of plant UDP-glucose sterol beta-D-glucosyl transferase (1989), Plant Physiol., 91, 567-573.
[Paczkowski 1990] Paczkowski, C.; Zimowski, J.; Krawczyk, D.; Wojciechowski, Z.A. Steroid-specific glucosyltransferase in Asparagus plumosus shoots (1990), Phytochemistry, 29, 63-70.
[Fang 1976] Fang, T.Y.; Baisted, D.J. UDPG:sterol glucosyltransferase in etiolated pea seedlings (1976), Phytochemistry, 15, 273-278.
[Staver 1978] Staver, M.J.; Glick, K.; Baisted, D.J. Uridine diphosphate glucose-sterol glucosyltransferase and nucleoside diphosphatase activities in etiolated pea seedlings (1978), Biochem. J., 169, 297-303.
[Forsee 1974] Forsee, W.T.; Laine, R.A.; Elbein, A.D. Solubilization of a particulate UDP-Glucose:sterol beta-glucosyltransferase in developing cotton fibers and seeds and characterization of steryl 6-acyl-D-glucosides (1974), Arch. Biochem. Biophys., 161, 248-259.
[Bouvier-Nave 1984] Bouvier-Nave, P.; Ullmann, P.; Rimmele, D.; Benveniste, P. Phospholipid-dependence of plant UDP-glucose-sterol-beta-D-glucosyltransferase. I. Detergent-mediated delipidatio by selective solubilization (1984), Plant Sci. Lett., 36, 19-27.
[Quantin-Martenot 1983] Quantin-Martenot, E.; Benveniste, P.; Hartmann, M.A.; Bouvier-Nave, P. Activation of etiolated maize coleoptiles plasma membrane-bound uridine-diphosphate-glucose-sterol-beta-D-glucosyltransferase by triton X-100, hydroxyl ions and phospholipase A2 (1983), Plant Sci. Lett., 29, 305-314.
[Ullmann 1984] Ullmann, P.; Rimmele, D.; Benveniste, P.; Bouvier-Nave, P. Phospholipid-dependence of plant UDP-glucose-sterol-beta-D-glucosyltransferase. II. Acetone-mediated delipidation and kinetic studies (1984), Plant Sci. Lett., 36, 29-36.
[Ullmann 1993] Ullmann, P.; Ury, A.; Rimmele, D.; Benveniste, P.; Bouvier-Nave, P. UDP-glucose sterol beta-D-glucosyltransferase, a plasma membrane-bound enzyme of plants: Enzymic properties and lipid dependence (1993), Biochimie, 75, 713-723.
[Warnecke 1994] Warnecke, D.C.; Heinz, E. Purification of a membrane-bound UDP-glucose:sterol beta-D-glucosyltransferase based on its solubility in diethyl ether (1994), Plant Physiol., 105, 1067-1073.
[Warnecke 1999] Warnecke, D.; Erdmann, R.; Fahl, A.; Hube, B.; Muller, F.; Zank, T.; Zahringer, U.; Heinz, E. Cloning and functional expression of UGT genes encoding sterol glucosyltransferases from Saccharomyces cerevisiae, Candida albicans, Pichia pastoris, and Dictyostelium discoideum (1999), J. Biol. Chem., 274, 13048-13059.
[Bergenstraahle 1993] Bergenstraahle, A.; Tillberg, E.; Jonsson, L. Effects of ethephon and norbornadiene on sterol and glycoalkaloid biosynthesis in potato tuber disks (1993), Physiol. Plant., 89, 301-308.
[Sharma 2007] Sharma, L.K.; Madina, B.R.; Chaturvedi, P.; Sangwan, R.S.; Tuli, R. Molecular cloning and characterization of one member of 3beta-hydroxy sterol glucosyltransferase gene family in Withania somnifera (2007), Arch. Biochem. Biophys., 460, 48-55.
[Madina 2007] Madina, B.R.; Sharma, L.K.; Chaturvedi, P.; Sangwan, R.S.; Tuli, R. Purification and physico-kinetic characterization of 3beta-hydroxy specific sterol glucosyltransferase from Withania somnifera (L) and its stress response (2007), Biochim. Biophys. Acta, 1774, 392-402.
[Potocka 2008] Potocka, A.; Zimowski, J. Metabolism of conjugated sterols in eggplant. Part 1. UDP-glucose:sterol glucosyltransferase (2008), Acta Biochim. Pol., 55, 127-134.
[Asakura 2009] Asakura, M.; Ninomiya, S.; Sugimoto, M.; Oku, M.; Yamashita, S.; Okuno, T.; Sakai, Y.; Takano, Y. Atg26-mediated pexophagy is required for host invasion by the plant pathogenic fungus colletotrichum orbiculare (2009), Plant Cell, 21, 1291-1304.
[Akiyama 2011] Akiyama, H.; Hamada, T.; Nagatsuka, Y.; Kobayashi, S.; Hirabayashi, Y.; Murakami-Murofushi, K. A possible mechanism of cholesteryl glucoside formation involved in heat shock response in the animal cell membrane (2011), Cytologia, 76, 19-25.
[Chaturvedi 2012] Chaturvedi, P.; Mishra, M.; Akhtar, N.; Gupta, P.; Mishra, P.; Tuli, R. Sterol glycosyltransferases-identification of members of gene family and their role in stress in Withania somnifera (2012), Mol. Biol. Rep., 39, 9755-9764.
[Stucky 2015] Stucky, D.F.; Arpin, J.C.; Schrick, K. Functional diversification of two UGT80 enzymes required for steryl glucoside synthesis in Arabidopsis (2015), J. Exp. Bot., 66, 189-201.
[Malik 2013] Malik, V.; Zhang, M.; Dover, L.G.; Northen, J.S.; Flinn, A.; Perry, J.J.; Black, G.W. Sterol 3beta-glucosyltransferase biocatalysts with a range of selectivities, including selectivity for testosterone (2013), Mol. Biosyst., 9, 2816-2822.
[Li 2014] Li, X.; Xia, T.; Huang, J.; Guo, K.; Liu, X.; Chen, T.; Xu, W.; Wang, X.; Feng, S.; Peng, L. Distinct biochemical activities and heat shock responses of two UDP-glucose sterol glucosyltransferases in cotton (2014), Plant Sci., 219-220, 1-8.
[Castillo 2019] Castillo, N.; Pastor, V.; Chavez, A.; Arro, M.; Boronat, A.; Flors, V.; Ferrer, A.; Altabella, T. Inactivation of UDP-glucose sterol glucosyltransferases enhances Arabidopsis resistance to Botrytis cinerea (2019), Front. Plant Sci., 10, 1162 .
[Ramirez-Estrada 2017] Ramirez-Estrada, K.; Castillo, N.; Lara, J.A.; Arro, M.; Boronat, A.; Ferrer, A.; Altabella, T. Tomato UDP-glucose sterol glycosyltransferases a family of developmental and stress regulated genes that encode cytosolic and membrane-associated forms of the enzyme (2017), Front. Plant Sci., 8, 984 .
[Chen 2018] Chen, L.; Zhang, Y.; Feng, Y. Structural dissection of sterol glycosyltransferase UGT51 from Saccharomyces cerevisiae for substrate specificity (2018), J. Struct. Biol., 204, 371-379 .
[Singh 2016] Singh, G.; Tiwari, M.; Singh, S.P.; Singh, S.; Trivedi, P.K.; Misra, P. Silencing of sterol glycosyltransferases modulates the withanolide biosynthesis and leads to compromised basal immunity of Withania somnifera (2016), Sci. Rep., 6, 25562 .
[Pook 2017] Pook, V.G.; Nair, M.; Ryu, K.; Arpin, J.C.; Schiefelbein, J.; Schrick, K.; DeBolt, S. Positioning of the SCRAMBLED receptor requires UDP-Glc sterol glucosyltransferase 80B1 in Arabidopsis roots (2017), Sci. Rep., 7, 5714 .